Reaction: Nogalonic acid methyl ester <-> Dihydro-NAME (SABIO-RK)
Pathways: Biosynthesis of type II polyketide products
KEGG Reaction: R06678